MNXR156018: Sphingosine N-acyltransferase

Reaction: N-(hexadecanoyl)-sphinganine(dihydroceramide) (MNXM1092864) + CoA (MNXM727276) = hexadecanoyl-CoA (MNXM1106160) + sphinganine (MNXM733692)
Not balanced or not checked.
Compounds:
- N-(hexadecanoyl)-sphinganine(dihydroceramide) (MNXM1092864; biggM:dhcrm_pf_18_0_16_0)
- CoA (MNXM727276; chebi:57287), C21H32N7O16P3S, charge -4, SMILES CC(C)(COP(=O)([O-])OP(=O)([O-])OC[C@H]1O[C@@H](N2C=NC3=C2N=CN=C3N)[C@H](O)[C@@H]1OP(=O)([O-])[O-])[C@@H](O)C(=O)NCCC(=O)NCCS
- hexadecanoyl-CoA (MNXM1106160; chebi:57379), C37H62N7O17P3S, charge -4, SMILES CCCCCCCCCCCCCCCC(=O)SCCNC(=O)CCNC(=O)[C@H](O)C(C)(C)COP(=O)([O-])OP(=O)([O-])OC[C@H]1O[C@@H](N2C=NC3=C2N=CN=C3N)[C@H](O)[C@@H]1OP(=O)([O-])[O-]
- sphinganine (MNXM733692; chebi:57817), C18H40NO2, charge 1, SMILES CCCCCCCCCCCCCCC[C@@H](O)[C@@H]([NH3+])CO

The same reaction in each source database:
- BiGG DSAT_pmtcoa (Sphingosine N-acyltransferase): Coenzyme A + H+ + N-(hexadecanoyl)-sphinganine(dihydroceramide) = Palmitoyl-CoA (n-C16:0CoA) + Sphinganine C18H40NO2
